Reaction: water (CHEBI:15377) + dipeptide zwitterion (CHEBI:90799) => 2 L-alpha-amino acid zwitterion (CHEBI:59869)

Catalytic residues:
- His1083 (His60 in PDB 1rgq chain A, CATH 2.40.10.120): proton shuttle (general acid/base)
- Asp1107 (Asp84 in PDB 1rgq chain A, CATH 2.40.10.120): electrostatic stabiliser
- Ser1165 (Ser142 in PDB 1rgq chain A, CATH 2.40.10.10): covalently attached, electrostatic stabiliser
- Gly1163 (Gly140 in PDB 1rgq chain A, CATH 2.40.10.10), main-N: electrostatic stabiliser

Mechanism proposal 1 (rating 3 of 3): Hepatitis C virus NS3 protease employs a classical serine protease mechanism. Ser 142 acts as a nucleophile to attack the peptide bond and form a tetrahedral intermediate that is stabilised by the backbone NH of Ser 142 and Gly 140. His 60 promotes the nucleophilic attack by deprotonating Ser 142, while Asp 84 functions to modify the pKa of His 60. Collapse of the tetrahedral intermediate with protonation of the departing amine leaving group by His 60 generates an acyl-enzyme intermediate. This is then hydrolysed by a water molecule that is deprotonated by His 60.
Step 1. 
References: (PMID:8861917); (PMID:14984200); (PMID:10702283)

The enzyme is hepacivirin (EC 3.4.21.98), M-CSA entry 776. Reference protein:  (P27958) of Hepatitis C virus genotype 1a (isolate H77) (HCV); O39914.
Hepatitis C virus has an RNA genome encoding a single polyprotein. This polyprotein includes a serine protease, NS3, which is required for processing of part of the polyprotein. Specifically, NS3 catalyses cleavage of the NS3/NS4A, NS4A/NS4B, NS4B/NS5A, and NS5A/NS5B segment junctions; NS3/NS4A cleavage probably occurs in cis with the remaining cleavages occurring in trans. The NS3 protease associates with the NS4A polypeptide which functions to activate the protease activity.
